# Deleted entry
EC 3.4.99.24
Class: Hydrolases > Acting on peptide bonds (peptidases) > Endopeptidases of unknown catalytic mechanism (sub-subclass is currently empty)

## Comment
- Deleted entry: Tenebrio alpha-proteinase

## History
- EC 3.4.99.24 created 1972, deleted 1978 [transferred to EC 3.4.21.18, deleted 1992]
